MNXR99938: Beta-galactosidase, lysosomal

Reaction: Keratan sulfate I, degradation product 39 (MNXM11993) + D-Galactose (MNXM1364488) = Keratan sulfate I, degradation product 38 (MNXM8803) + H2O (WATER)
Not balanced or not checked.
Compounds:
- Keratan sulfate I, degradation product 39 (MNXM11993; biggM:ksi_deg39)
- D-Galactose (MNXM1364488; biggM:gal), C6H12O6, charge 0, SMILES OC[C@H]1O[C@H](O)[C@H](O)[C@@H](O)[C@H]1O
- Keratan sulfate I, degradation product 38 (MNXM8803; biggM:ksi_deg38)
- H2O (WATER; mnx:WATER), H2O, charge 0, SMILES [H]O[H]

The same reaction in each source database:
- BiGG GALASE14ly (Beta-galactosidase, lysosomal): D-Galactose + Keratan sulfate I, degradation product 39 = H2O H2O + Keratan sulfate I, degradation product 38
